SynGO synapse annotation of Kalrn
Organism: Rattus norvegicus
Type: Gene Ontology causal activity model
Rationale: Background: authors show that kalirin is a CAMKII regulated protein that controls spine morphology and the retention of AMPARs in the dendritic spine (Fig.2). Kalirin is shown to act (in part) via Rac1 signaling needed for spine remodeling (Fig.1). Fig.5: "Kalirin-7 expression and spine localization are required for maintenance of mature spine morphology" Fig.6: "Kalirin-7 controls AMPA receptor maintenance in spines" - "Altogether, these data provide evidence that kalirin controls maintenance of AMPARs at the synapse and AMPAR-mediated synaptic transmission" - "These experiments strongly suggest that kalirin-7 promotes spine enlargement and GluR1 enrichment in spines by enhancing actin polymerization" Fig.7: "NMDAR-dependent spine delivery of AMPA receptors depends on CaMKII and kalirin spine targeting" Fig.8: "NMDAR-dependent spine enlargement and enhancement of AMPA receptor-mediated synaptic transmission depend on kalirin expression" Note: kalirin is shown to activate rac1 a known regulator of actin remodelling. In Fig.6 the authors use latrunculin an inhibitor of actin polymerization. Together this means that the effects on spine morphology and AMPAR localization are downstream of Rac1->actin This is captured in the final implementation: 'regulation of modification of postsynaptic actin cytoskeleton (GO:1905274)' regulates 'neurotransmitter receptor localization to postsynaptic specialization membrane (GO:0099645)'. Experimental description: - Dissociated culture: "Medium and high density cortical neuron cultures were prepared from Sprague-Dawley rat E18 embryos as described previously (Xie et al., 2005)." - Overexpressed KALRN is of rat species (traced back to PMID:10692441): "Rat cerebral cortex cDNA was generated by reverse transcription of poly(A)+ mRNA with an oligo-(dT)15 primer (Promega). A 900-bp PCR product was generated by amplification with a Kalirin-8 sense primer (nt 4071-4092) and an antisense primer 5'-GGTCTAGACGGCTAACCCGGTCAGCT-3' (rat nt 4978-4960)-basedHomo sapiens EST T74341, which included an XbaI site (underlined). The PCR product was subcloned and sequenced. A cDNA encoding full-length Kalirin-7 was constructed by replacing the 3'-end of Kalirin-8 (with the P-CIP10a 5'-end (2)) with the 3'-end of Kalirin-7"

Annotated activities:
1. activity of Kalrn [PMID 18031682]
   part of: regulation of modification of postsynaptic actin cytoskeleton (occurs in glutamatergic synapse (part of cerebral cortex)) [PMID 18031682]

Gene products: Kalrn